Folate metabolism (part 2 of 2)
Bos taurus pathway, WikiPathways WP1075
This pathway was inferred from Homo sapiens pathway WP176_96337] with a 82.0% conversion rate.
Classified as: folate metabolic pathway

- Johnsen IB et al. (2006) Toll-like receptor 3 associates with c-Src tyrosine kinase on endosomes to initiate antiviral signaling. EMBO J. PMID 16858407
- Gustafsson J (1985) Bile acid synthesis during development. Mitochondrial 12 alpha-hydroxylation in human fetal liver. J Clin Invest. PMID 3919061
- Ghosh J et al. (1998) Inhibition of arachidonate 5-lipoxygenase triggers massive apoptosis in human prostate cancer cells. Proc Natl Acad Sci U S A. PMID 9789062
- Burk RF et al. (2003) Selenoprotein metabolism and function: evidence for more than one function for selenoprotein P. J Nutr. PMID 12730456
- Fowler B. (2005) Homocysteine: overview of biochemistry, molecular biology, and role in disease processes. Semin Vasc Med. PMID 16047261
- Bjørke Monsen AL et al. (2001) Determinants of cobalamin status in newborns. Pediatrics. PMID 11533328
- (1998) Food and Nutrition Board, Institute of Medicine. Vitamin B6. Dietary Reference Intakes: Thiamin, Riboflavin, Niacin, Vitamin B6, Vitamin B12, Pantothenic Acid, Biotin, and Choline. Washington D.C.: National Academies Press.
- Kwak SE et al. (2009) Pyridoxine 5'-phosphate oxidase, not pyridoxal kinase, involves in long-term potentiation induction in the rat dentate gyrus. Hippocampus. PMID 18680158
- Hussein O et al. (1997) Dietary selenium increases cellular glutathione peroxidase activity and reduces the enhanced susceptibility to lipid peroxidation of plasma and low-density lipoprotein in kidney transplant recipients. Transplantation. PMID 9075838
- Yasutomi M et al. (2005) Erythromycin differentially inhibits lipopolysaccharide- or poly(I:C)-induced but not peptidoglycan-induced activation of human monocyte-derived dendritic cells. J Immunol. PMID 16339544
- Bailey SW et al. (2009) The extremely slow and variable activity of dihydrofolate reductase in human liver and its implications for high folic acid intake. Proc Natl Acad Sci U S A. PMID 19706381
- Shigenaga MK et al. (1989) Urinary 8-hydroxy-2'-deoxyguanosine as a biological marker of in vivo oxidative DNA damage. Proc Natl Acad Sci U S A. PMID 2602371
- Schaap D et al. (1990) Purification, cDNA-cloning and expression of human diacylglycerol kinase. FEBS Lett. PMID 2175712
- Magni G et al. (2004) Enzymology of NAD+ homeostasis in man. Cell Mol Life Sci. PMID 14704851
- Glickman JF et al. (2007) Farnesyl pyrophosphate synthase: real-time kinetics and inhibition by nitrogen-containing bisphosphonates in a scintillation assay. Assay Drug Dev Technol. PMID 17477829
- Bowser PA et al. (1978) Sphingomyelinase in pig and human epidermis. J Invest Dermatol. PMID 25935
- Simmons DL et al. (2004) Cyclooxygenase isozymes: the biology of prostaglandin synthesis and inhibition. Pharmacol Rev. PMID 15317910
- Herbert V (1988) Vitamin B-12: plant sources, requirements, and assay. Am J Clin Nutr. PMID 3046314
- Hammons AL et al. (2009) Folate/homocysteine phenotypes and MTHFR 677C>T genotypes are associated with serum levels of monocyte chemoattractant protein-1. Clin Immunol. PMID 19625220
- Izzo AA et al. (2009) Basal and Fasting/Refeeding-regulated Tissue Levels of Endogenous PPAR-alpha Ligands in Zucker Rats. Obesity (Silver Spring). PMID 19521349
- Finkelstein JD (1998) The metabolism of homocysteine: pathways and regulation. Eur J Pediatr. PMID 9587024
- Semnani RT et al. (2008) Inhibition of TLR3 and TLR4 function and expression in human dendritic cells by helminth parasites. Blood. PMID 18541719
- Hoyos B et al. (1989) Kappa B-specific DNA binding proteins: role in the regulation of human interleukin-2 gene expression. Science. PMID 2497518
- Lavie CJ et al. (2009) Omega-3 polyunsaturated fatty acids and cardiovascular diseases. J Am Coll Cardiol. PMID 19660687
- Zhao R et al. (2008) The proton-coupled folate transporter: impact on pemetrexed transport and on antifolates activities compared with the reduced folate carrier. Mol Pharmacol. PMID 18524888
- Erickson SK et al. (1981) Cholesterol 7 alpha-hydroxylase from human liver: partial purification and reconstruction into defined phospholipid-cholesterol vesicles. J Lipid Res. PMID 7288293
- Bose R et al. (2000) Measurement of ceramide synthase activity. Methods Enzymol. PMID 10914032
- Li YC et al. (2008) Structures of prostacyclin synthase and its complexes with substrate analog and inhibitor reveal a ligand-specific heme conformation change. J Biol Chem. PMID 18032380
- Minkes M et al. (1977) Cyclic adenosine 3',5'-monophosphate inhibits the availability of arachidonate to prostaglandin synthetase in human platelet suspensions. J Clin Invest. PMID 190267
- Sakurai T et al. (1996) Phospholipase A(2) activity in non-glycated and glycated low density lipoproteins. Biochim Biophys Acta. PMID 8652655
- Hosaka K et al. (1992) Cloning of a human choline kinase cDNA by complementation of the yeast cki mutation. FEBS Lett. PMID 1618328
- https://analysis.ingenuity.com/ Prostaglandin and Leukotriene Metabolism Ingenuity software.
- Lucock M (2000) Folic acid: nutritional biochemistry, molecular biology, and role in disease processes. Mol Genet Metab. PMID 11001804
- Faust JR et al. (1979) Squalene synthetase activity in human fibroblasts: regulation via the low density lipoprotein receptor. Proc Natl Acad Sci U S A. PMID 228272
- Agaugué S et al. (2006) 1-Methyl-tryptophan can interfere with TLR signaling in dendritic cells independently of IDO activity. J Immunol. PMID 16887964
- Neumann D et al. (2007) The death domain of IRAK-1: an oligomerization domain mediating interactions with MyD88, Tollip, IRAK-1, and IRAK-4. Biochem Biophys Res Commun. PMID 17276401
- Bleys J et al. (2007) Serum selenium and diabetes in U.S. adults. Diabetes Care. PMID 17392543
- Eklund CM (2009) Proinflammatory cytokines in CRP baseline regulation. Adv Clin Chem. PMID 19803417
- Penning TM et al. (2004) Structure-function of human 3 alpha-hydroxysteroid dehydrogenases: genes and proteins. Mol Cell Endocrinol. PMID 15026176
- Scheurig AC et al. (2008) Association between the intake of vitamins and trace elements from supplements and C-reactive protein: results of the MONICA/KORA Augsburg study. Eur J Clin Nutr. PMID 17311055
- Bohnenkamp HR et al. (2007) Synergism of Toll-like receptor-induced interleukin-12p70 secretion by monocyte-derived dendritic cells is mediated through p38 MAPK and lowers the threshold of T-helper cell type 1 responses. Cell Immunol. PMID 17927969
- Paul P et al. (1996) Purification and characterization of UDP-glucose:ceramide glucosyltransferase from rat liver Golgi membranes. J Biol Chem. PMID 8567691
- Witkowska AM et al. (2003) A study on soluble intercellular adhesion molecule-1 and selenium in patients with rheumatoid arthritis complicated by vasculitis. Clin Rheumatol. PMID 14677018
- Kim YI (2009) Role of the MTHFR polymorphisms in cancer risk modification and treatment. Future Oncol. PMID 19450180
- Puig-Kröger A et al. (2009) Folate receptor beta is expressed by tumor-associated macrophages and constitutes a marker for M2 anti-inflammatory/regulatory macrophages. Cancer Res. PMID 19951991
- Basu S. (2004) Isoprostanes: novel bioactive products of lipid peroxidation. Free Radic Res.. PMID 15104204
- Bütikofer P et al. (1993) Generation of phosphatidic acid during calcium-loading of human erythrocytes. Evidence for a phosphatidylcholine-hydrolyzing phospholipase D. Eur J Biochem. PMID 8386626
- Galton DJ (1968) Lipogenesis in human adipose tissue. J Lipid Res. PMID 5637427
- Lund EG et al. (1998) cDNA cloning of mouse and human cholesterol 25-hydroxylases, polytopic membrane proteins that synthesize a potent oxysterol regulator of lipid metabolism. J Biol Chem. PMID 9852097
- Salem N Jr et al. (1999) In vivo conversion of linoleic acid to arachidonic acid in human adults. Prostaglandins Leukot Essent Fatty Acids. PMID 10471130
- White BA et al. (1981) Cofactor requiremets for 7 alpha-dehydroxylation of cholic and chenodeoxycholic acid in cell extracts of the intestinal anaerobic bacterium, Eubacterium species V.P.I. 13708. J Lipid Res. PMID 7276750
- Whanger PD (2009) Selenoprotein expression and function-Selenoprotein W. Biochim Biophys Acta. PMID 19464347
- Wu D et al. (1998) Age-associated increase in PGE2 synthesis and COX activity in murine macrophages is reversed by vitamin E. Am J Physiol. PMID 9730949
- Chen Y et al. (1998) Expression and characterization of human group V phospholipase A2. Biochim Biophys Acta. PMID 9767110
- Inoue T et al. (2003) Mechanism of metal activation of human hematopoietic prostaglandin D synthase. Nat Struct Biol. PMID 12627223
- Karpe F et al. (2007) Removal of triacylglycerols from chylomicrons and VLDL by capillary beds: the basis of lipoprotein remnant formation. Biochem Soc Trans. PMID 17511631
- Santhanam U et al. (1991) Repression of the interleukin 6 gene promoter by p53 and the retinoblastoma susceptibility gene product. Proc Natl Acad Sci U S A. PMID 1652755
- Bosschaerts T et al. (2008) Alternatively activated myeloid cells limit pathogenicity associated with African trypanosomiasis through the IL-10 inducible gene selenoprotein P. J Immunol. PMID 18424738
- Leclerc D et al. (1998) Cloning and mapping of a cDNA for methionine synthase reductase, a flavoprotein defective in patients with homocystinuria. Proc Natl Acad Sci U S A. PMID 9501215
- Bandarian V et al. (2002) Domain alternation switches B(12)-dependent methionine synthase to the activation conformation. Nat Struct Biol.. PMID 11731805
- Feng Q et al. (2009) Human S-adenosylhomocysteine hydrolase: common gene sequence variation and functional genomic characterization. J Neurochem. PMID 19619139
- Matsukura S et al. (2006) Synthetic double-stranded RNA induces multiple genes related to inflammation through Toll-like receptor 3 depending on NF-kappaB and/or IRF-3 in airway epithelial cells. Clin Exp Allergy. PMID 16911361
- Klebanoff SJ (2005) Myeloperoxidase: friend and foe. J Leukoc Biol. PMID 15689384
- Guzik TJ et al. (2003) Nitric oxide and superoxide in inflammation and immune regulation. J Physiol Pharmacol. PMID 14726604
- Stoffel W et al. . PMID 4386961
- Son YH et al. (2008) Roles of MAPK and NF-kappaB in interleukin-6 induction by lipopolysaccharide in vascular smooth muscle cells. J Cardiovasc Pharmacol. PMID 18209571
- McKinley MC et al. (2002) Effect of riboflavin supplementation on plasma homocysteine in elderly people with low riboflavin status. Eur J Clin Nutr. PMID 12209373
- WikiPathways Selenoproteins http://www.wikipathways.org/index.php/Pathway:Homo_sapiens:Selenoproteins.
- Anderson ME et al. (1982) Interconversion of leukotrienes catalyzed by purified gamma-glutamyl transpeptidase: concomitant formation of leukotriene D4 and gamma-glutamyl amino acids. Proc Natl Acad Sci U S A. PMID 6122208
- Hoey L et al. (2009) Studies of biomarker responses to intervention with vitamin B-12: a systematic review of randomized controlled trials. Am J Clin Nutr. PMID 19403638
- Bierbach H (1980) Studies on long chain fatty acid:CoA ligase from human small intestine. Gut. PMID 7429333
- Johnson KR et al. (2003) Role of human sphingosine-1-phosphate phosphatase 1 in the regulation of intra- and extracellular sphingosine-1-phosphate levels and cell viability. J Biol Chem. PMID 12815058
- Steinbrenner H et al. (2009) Protection against reactive oxygen species by selenoproteins. Biochim Biophys Acta. PMID 19268692
- Weisel JW (2005) Fibrinogen and fibrin. Adv Protein Chem. PMID 15837518
- Whanger PD (2000) Selenoprotein W: a review. Cell Mol Life Sci. PMID 11215511
- Papp LV et al. (2007) From selenium to selenoproteins: synthesis, identity, and their role in human health. Antioxid Redox Signal. PMID 17508906
- Wilson A, Platt R, Wu Q, Leclerc D, Christensen B, Yang H, Gravel RA, Rozen R (1999) A common variant in methionine synthase reductase combined with low cobalamin (vitamin B12) increases risk for spina bifida. Molecular genetics and metabolism. PMID 10444342
- Wang LH et al. (2002) Thromboxane synthase: structure and function of protein and gene. Prostaglandins Other Lipid Mediat. PMID 12432933
- Selhub J. (1999) Homocysteine metabolism. Annu Rev Nutr.. PMID 10448523
- Lewis GF et al. (2005) New insights into the regulation of HDL metabolism and reverse cholesterol transport. Circ Res. PMID 15976321
- Collart MA et al. (1990) Regulation of tumor necrosis factor alpha transcription in macrophages: involvement of four kappa B-like motifs and of constitutive and inducible forms of NF-kappa B. Mol Cell Biol. PMID 2181276
- Levin G et al. (2002) Differential metabolism of dihomo-gamma-linolenic acid and arachidonic acid by cyclo-oxygenase-1 and cyclo-oxygenase-2: implications for cellular synthesis of prostaglandin E1 and prostaglandin E2. Biochem J. PMID 11939906
- Esmon CT (2000) Does inflammation contribute to thrombotic events? Haemostasis. PMID 11251339
- Joensen AM et al. (2009) Dietary intake of total marine n-3 polyunsaturated fatty acids, eicosapentaenoic acid, docosahexaenoic acid and docosapentaenoic acid and the risk of acute coronary syndrome - a cohort study. Br J Nutr. PMID 19825219
- Saavedra WF et al. (2002) Imbalance between xanthine oxidase and nitric oxide synthase signaling pathways underlies mechanoenergetic uncoupling in the failing heart. Circ Res. PMID 11861418
- Brigelius-Flohé R (2006) Glutathione peroxidases and redox-regulated transcription factors. Biol Chem. PMID 17081103
- Waterham HR et al. (2001) Mutations in the 3beta-hydroxysterol Delta24-reductase gene cause desmosterolosis, an autosomal recessive disorder of cholesterol biosynthesis. Am J Hum Genet. PMID 11519011
- Whitaker MO et al. (1979) Triene prostaglandins: prostaglandin D3 and icosapentaenoic acid as potential antithrombotic substances. Proc Natl Acad Sci U S A. PMID 230492
- Correa-Cerro LS et al. (2005) 3beta-hydroxysterol Delta7-reductase and the Smith-Lemli-Opitz syndrome. Mol Genet Metab. PMID 15670717
- Kimura T et al. (2005) Simultaneous determination of unbound thyroid hormones in human plasma using high performance frontal analysis with electrochemical detection. J Pharm Biomed Anal. PMID 15925209
- Packer L et al. (1995) alpha-Lipoic acid as a biological antioxidant. Free Radic Biol Med. PMID 7649494
- Nilsson A et al. (2006) Absorption and lipoprotein transport of sphingomyelin. J Lipid Res. PMID 16251722
- May JM et al. (1997) Reduction of dehydroascorbate to ascorbate by the selenoenzyme thioredoxin reductase. J Biol Chem. PMID 9278416
- Ben van Ommen et al. (2008) A network biology model of micronutrient related health Br J Nutr. PMID 18598592
- Kraveka JM et al. (2007) Involvement of dihydroceramide desaturase in cell cycle progression in human neuroblastoma cells. J Biol Chem. PMID 17283068
- Voelker DR (1997) Phosphatidylserine decarboxylase. Biochim Biophys Acta. PMID 9370338
- Cheng JB et al. (2003) Molecular genetics of 3beta-hydroxy-Delta5-C27-steroid oxidoreductase deficiency in 16 patients with loss of bile acid synthesis and liver disease. J Clin Endocrinol Metab. PMID 12679481
- Niwa Y et al. (1986) Phospholipid transmethylation and choline phosphotransferase in microsomal fraction of human diseased liver. J Hepatol. PMID 3013986
- Fernandes-Costa F: Metz J. (1982) Vitamin B12 binders (transcobalamins) in serum. Crit Rev Clin Lab Sci.. PMID 6295699
- Baker CH et al. (1995) Molecular cloning of the human gene encoding lanosterol synthase from a liver cDNA library. Biochem Biophys Res Commun. PMID 7639730
- Zhang C et al. (2001) Homocysteine induces programmed cell death in human vascular endothelial cells through activation of the unfolded protein response. J Biol Chem. PMID 11447214
- Powis G et al. (2001) Properties and biological activities of thioredoxins. Annu Rev Pharmacol Toxicol. PMID 11264458
- Lee WH et al. (2008) Structure-activity relationships of human AKR-type oxidoreductases involved in bile acid synthesis: AKR1D1 and AKR1C4. Mol Cell Endocrinol. PMID 19013211
- Peters KL et al. (2002) IRF-3-dependent, NFkappa B- and JNK-independent activation of the 561 and IFN-beta genes in response to double-stranded RNA. Proc Natl Acad Sci U S A. PMID 11972054
- Cao S et al. (2006) NF-kappaB1 (p50) homodimers differentially regulate pro- and anti-inflammatory cytokines in macrophages. J Biol Chem. PMID 16835236
- Hansel A et al. (2005) Heterogeneity and function of mammalian MSRs: enzymes for repair, protection and regulation. Biochim Biophys Acta. PMID 15680232
- Draus E et al. (1990) Isolation and characterization of the human liver ethanolamine kinase. Biochim Biophys Acta. PMID 2167130
- Momoi T et al. (1982) Substrate-specificities of acid and alkaline ceramidases in fibroblasts from patients with Farber disease and controls. Biochem J. PMID 6814427
- Gladyshev VN et al. (1998) A new human selenium-containing protein. Purification, characterization, and cDNA sequence. J Biol Chem. PMID 9535873
- Hahn FM et al. (1996) Human isopentenyl diphosphate: dimethylallyl diphosphate isomerase: overproduction, purification, and characterization. Arch Biochem Biophys. PMID 8806705
- Leonard S et al. (1986) Localization of the gene encoding 3-hydroxy-3-methylglutaryl-coenzyme A synthase to human chromosome 5. Proc Natl Acad Sci U S A. PMID 2870496
- Xie S et al. (2001) Reactive oxygen species-induced phosphorylation of p53 on serine 20 is mediated in part by polo-like kinase-3. J Biol Chem. PMID 11447225
- Huijghebaert SM et al. (1986) Influence of the amino acid moiety on deconjugation of bile acid amidates by cholylglycine hydrolase or human fecal cultures. J Lipid Res. PMID 2876046
- Amaral JD et al. (2009) p53 and the regulation of hepatocyte apoptosis: implications for disease pathogenesis. Trends Mol Med. PMID 19822456
- Ellis E et al. (1998) Bile acid synthesis in primary cultures of rat and human hepatocytes. Hepatology. PMID 9462665
- Brigelius-Flohé R (1999) Tissue-specific functions of individual glutathione peroxidases. Free Radic Biol Med. PMID 10569628
- Videla LA et al. (2006) Insulin resistance and oxidative stress interdependency in non-alcoholic fatty liver disease. Trends Mol Med. PMID 17049925
- Setty BN et al. (1985) Formation of 11-hydroxyeicosatetraenoic acid and 15-hydroxyeicosatetraenoic acid in human umbilical arteries is catalyzed by cyclooxygenase. Biochim Biophys Acta. PMID 3918580
- van der Westhuyzen DR et al. (2005) Serum amyloid A promotes cholesterol efflux mediated by scavenger receptor B-I. J Biol Chem. PMID 16120612
- Maccarrone M et al. (2001) Vitamin E suppresses 5-lipoxygenase-mediated oxidative stress in peripheral blood mononuclear cells of hemodialysis patients regardless of administration route. Am J Kidney Dis. PMID 11325678
- Youssef D et al. (2008) Fructosamine--an underutilized tool in diabetes management: case report and literature review. Tenn Med. PMID 19024248
- Lykidis A et al. (2001) Overexpression of a mammalian ethanolamine-specific kinase accelerates the CDP-ethanolamine pathway. J Biol Chem. PMID 11044454
- Smith WL et al. (2001) Why there are two cyclooxygenase isozymes. J Clin Invest. PMID 11413152
- Kilpatrick L et al. (1991) Inhibition of human neutrophil superoxide generation by alpha 1-antichymotrypsin. J Immunol. PMID 1848582
- Sandrine A et al. (2009) Selenoproteins and protection against oxidative stress: selenoprotein N as a novel player at the crossroads of redox signalling and calcium homeostasis. Antioxid Redox Signal. PMID 19769461
- Hesse-Bähr K et al. (2000) The influence of the cytokines Il-1beta and INFgamma on the expression of selenoproteins in the human hepatocarcinoma cell line HepG2. Biofactors. PMID 10705969
- Schöneich C (2005) Methionine oxidation by reactive oxygen species: reaction mechanisms and relevance to Alzheimer's disease. Biochim Biophys Acta. PMID 15680219
- Struys EA et al. (2000) Determination of S-adenosylmethionine and S-adenosylhomocysteine in plasma and cerebrospinal fluid by stable-isotope dilution tandem mass spectrometry. Clin Chem. PMID 11017945
- Das UN (2003) Folic acid says NO to vascular diseases. Nutrition. PMID 12831960
- Nitahara Y et al. (1999) Purification and characterization of rat sterol 14-demethylase P450 (CYP51) expressed in Escherichia coli. J Biochem. PMID 10544287
- Ogawa H et al. (2000) Serine hydroxymethyltransferase and threonine aldolase: are they identical? Int J Biochem Cell Biol. PMID 10716626
- Kovacs E (2005) The serum levels of soluble intercellular adhesion molecule-1 (sICAM-1) and soluble gp130 (sgp130) in different tumour stages. Correlation between the two parameters in progression of malignancy. Biomed Pharmacother. PMID 16202558
- Traber MG (2007) Vitamin E regulatory mechanisms. Annu Rev Nutr. PMID 17439363
- Jakobsson A et al. (2006) Fatty acid elongases in mammals: their regulation and roles in metabolism. Prog Lipid Res. PMID 16564093
- Remoli ME et al. (2007) NF-{kappa}B is required for STAT-4 expression during dendritic cell maturation. J Leukoc Biol. PMID 17046972
- Deo AK et al. (2008) Identification of human hepatic cytochrome p450 enzymes involved in the biotransformation of cholic and chenodeoxycholic acid. Drug Metab Dispos. PMID 18583509
- Goldstein JL et al. (1973) Familial hypercholesterolemia: identification of a defect in the regulation of 3-hydroxy-3-methylglutaryl coenzyme A reductase activity associated with overproduction of cholesterol. Proc Natl Acad Sci U S A. PMID 4355366
- Hoey L et al. (2009) Studies of biomarker responses to intervention with riboflavin: a systematic review. Am J Clin Nutr. PMID 19403631
- Gao Y et al. (2006) Activation of the selenoprotein SEPS1 gene expression by pro-inflammatory cytokines in HepG2 cells. Cytokine. PMID 16574427
- Sica A et al. (1992) The c-rel protooncogene product c-Rel but not NF-kappa B binds to the intronic region of the human interferon-gamma gene at a site related to an interferon-stimulable response element. Proc Natl Acad Sci U S A. PMID 1542667
- Adams RL et al. (2009) Review article: Coagulation cascade and therapeutics update: relevance to nephrology. Part 1: Overview of coagulation, thrombophilias and history of anticoagulants. Nephrology (Carlton). PMID 19674315
- Helgerud P et al. (1981) Acyl-CoA:cholesterol acyltransferase in human small intestine: its activity and some properties of the enzymic reaction. J Lipid Res. PMID 6113262
- . PMID 8301225
- Liu C et al. (2008) Plasma S-adenosylhomocysteine is a better biomarker of atherosclerosis than homocysteine in apolipoprotein E-deficient mice fed high dietary methionine. J Nutr. PMID 18203897
- Marnett LJ (1999) Lipid peroxidation-DNA damage by malondialdehyde. Mutat Res. PMID 10064852
- Edmondson DE et al. (2001) The covalent FAD of monoamine oxidase: structural and functional role and mechanism of the flavinylation reaction. Antioxid Redox Signal. PMID 11761328
- Miyazaki M et al. (2008) Impaired cytokine response in myeloid dendritic cells in chronic hepatitis C virus infection regardless of enhanced expression of Toll-like receptors and retinoic acid inducible gene-I. J Med Virol. PMID 18428149
- Stoffel W et al. (1968) Metabolism of sphingosine bases. 8. Distribution, isolation and properties of D-3-oxosphinganine reductase. Stereospecificity of the NADPH-dependent reaction of 3-oxodihydrospingosine (2-amino-1-hydroxyoctadecane-3-one). Hoppe Seylers Z Physiol Chem. PMID 4387676
- Johnson J et al. (2007) Protein kinase Calpha is involved in interferon regulatory factor 3 activation and type I interferon-beta synthesis. J Biol Chem. PMID 17296604
- http://lpi.oregonstate.edu/infocenter/vitamins/vitaminB6/ Vitamin B 6 Linus Paulin institute.
- Giera M et al. (2008) Lathosterol side chain amides: a new class of human lathosterol oxidase inhibitors. Steroids. PMID 18164739
- Janciauskiene S et al. (1998) Inflammation, antichymotrypsin, and lipid metabolism: autogenic etiology of Alzheimer's disease. Bioessays. PMID 10048303
- Dubois RN et al. (1998) Cyclooxygenase in biology and disease. FASEB J. PMID 9737710
- Goetzl EJ et al. (1979) Generation of unique mono-hydroxy-eicosatetraenoic acids from arachidonic acid by human neutrophils. J Exp Med. PMID 458381
- Schwarz M et al. (2000) The bile acid synthetic gene 3beta-hydroxy-Delta(5)-C(27)-steroid oxidoreductase is mutated in progressive intrahepatic cholestasis. J Clin Invest. PMID 11067870
- Ma Y et al. (2008) Association between dietary fiber and markers of systemic inflammation in the Women's Health Initiative Observational Study. Nutrition. PMID 18562168
- Pedretti A et al. (2008) Homology modelling of human DHCR24 (seladin-1) and analysis of its binding properties through molecular docking and dynamics simulations. Steroids. PMID 18394665
- Lööf L et al. (1978) Enzymatic sulphation of bile salts in human liver. Biochim Biophys Acta. PMID 698243
- Ye Y et al. (2004) A membrane protein complex mediates retro-translocation from the ER lumen into the cytosol. Nature. PMID 15215856
- Arnér ES et al. (1996) Efficient reduction of lipoamide and lipoic acid by mammalian thioredoxin reductase. Biochem Biophys Res Commun. PMID 8769129
- Jackowski S et al. (2005) CTP: Phosphocholine cytidylyltransferase: paving the way from gene to membrane. J Biol Chem. PMID 15536089
- Eberhardt C et al. (1997) Human lysophosphatidic acid acyltransferase. cDNA cloning, expression, and localization to chromosome 9q34.3. J Biol Chem. PMID 9242711
- Labunskyy VM et al. (2007) The Sep15 protein family: roles in disulfide bond formation and quality control in the endoplasmic reticulum. IUBMB Life. PMID 17365173
- Lu J et al. (2009) Selenoproteins. J Biol Chem. PMID 18757362
- Bianco AC et al. (2006) Deiodinases: implications of the local control of thyroid hormone action. J Clin Invest. PMID 17016550
- Ben Jilani KE et al. (2007) Overexpression of selenoprotein H reduces Ht22 neuronal cell death after UVB irradiation by preventing superoxide formation. Int J Biol Sci. PMID 17389926
- Nakamura MT et al. (2004) Structure, function, and dietary regulation of delta6, delta5, and delta9 desaturases. Annu Rev Nutr. PMID 15189125
- Jeong D et al. (2002) Selenoprotein W is a glutathione-dependent antioxidant in vivo. FEBS Lett. PMID 12062442
- Johnson MR et al. (1989) Radioassay of bile acid coenzyme A:glycine/taurine: N-acyltransferase using an n-butanol solvent extraction procedure. Anal Biochem. PMID 2610352
- Cali JJ et al. (1991) Characterization of human sterol 27-hydroxylase. A mitochondrial cytochrome P-450 that catalyzes multiple oxidation reaction in bile acid biosynthesis. J Biol Chem. PMID 1708392
- Gao Y et al. (2004) Regulation of the selenoprotein SelS by glucose deprivation and endoplasmic reticulum stress - SelS is a novel glucose-regulated protein. FEBS Lett. PMID 15063746
- Fang JY et al. (1997) Relationship of plasma folic acid and status of DNA methylation in human gastric cancer. J Gastroenterol. PMID 9085163
- Denis D et al. (1982) Synthesis and biological activities of leukotriene F4 and leukotriene F4 sulfone Prostaglandins.. PMID 6300970
- Evans P et al. (1999) Free radicals and hearing. Cause, consequence, and criteria. Ann N Y Acad Sci. PMID 10842581
- Rampersaud GC et al. (2003) Folate: a key to optimizing health and reducing disease risk in the elderly. J Am Coll Nutr. PMID 12569109
- Bakovic M et al. (2007) Metabolic and molecular aspects of ethanolamine phospholipid biosynthesis: the role of CTP:phosphoethanolamine cytidylyltransferase (Pcyt2). Biochem Cell Biol. PMID 17612623
- Mamalakis G et al. (1998) Anxiety and adipose essential fatty acid precursors for prostaglandin E1 and E2. J Am Coll Nutr. PMID 9627909
- Leclerc D et al. (1996) Human methionine synthase: cDNA cloning and identification of mutations in patients of the cblG complementation group of folate/cobalamin disorders. Hum Mol Genet.. PMID 8968737
- Sneddon AA et al. (2003) Regulation of selenoprotein GPx4 expression and activity in human endothelial cells by fatty acids, cytokines and antioxidants. Atherosclerosis. PMID 14642406
- Zheng L et al. (2004) Apolipoprotein A-I is a selective target for myeloperoxidase-catalyzed oxidation and functional impairment in subjects with cardiovascular disease. J Clin Invest. PMID 15314690
- Proctor PH. (1996) Free radicals, uric acid, and human disease. Free Radic Biol Med.. PMID 8846925
- Spassieva S et al. . PMID 16951403
- Clifton PM et al. (1985) Effects of serum amyloid A protein (SAA) on composition, size, and density of high density lipoproteins in subjects with myocardial infarction. J Lipid Res. PMID 4086942
- Kimura M et al. (1983) Purification and characterization of amino-acid N-choloyltransferase from human liver. Hoppe Seylers Z Physiol Chem. PMID 6884990
- Banning A et al. (2008) GPx2 counteracts PGE2 production by dampening COX-2 and mPGES-1 expression in human colon cancer cells. Antioxid Redox Signal. PMID 18479189
- Kryukov GV et al. (2002) Selenoprotein R is a zinc-containing stereo-specific methionine sulfoxide reductase. Proc Natl Acad Sci U S A.. PMID 11929995
- Murakami M et al. (2002) Prostaglandin E synthase. Prostaglandins Other Lipid Mediat. PMID 12432931
- Basu S (2008) F2-isoprostanes in human health and diseases: from molecular mechanisms to clinical implications. Antioxid Redox Signal. PMID 18522490
- Cuebas DA et al. (2002) The role of alpha-methylacyl-CoA racemase in bile acid synthesis. Biochem J. PMID 11964182
- Ho TC et al. (2008) 15-deoxy-Delta(12,14)-prostaglandin J2 induces vascular endothelial cell apoptosis through the sequential activation of MAPKS and p53. J Biol Chem. PMID 18718914
- Ivanov A et al. (2009) Genetic variants in phosphatidylethanolamine N-methyltransferase and methylenetetrahydrofolate dehydrogenase influence biomarkers of choline metabolism when folate intake is restricted. J Am Diet Assoc. PMID 19167960
- Cipollone F et al. (2008) Cyclooxygenase and prostaglandin synthases in atherosclerosis: recent insights and future perspectives. Pharmacol Ther. PMID 18420277
- Schäfer M et al. (2008) Oxidative stress in normal and impaired wound repair. Pharmacol Res. PMID 18617006
- Nava VE et al. (2000) Functional characterization of human sphingosine kinase-1. FEBS Lett. PMID 10802064
- Grumolato L et al. (2008) Selenoprotein T is a PACAP-regulated gene involved in intracellular Ca2+ mobilization and neuroendocrine secretion. FASEB J. PMID 18198219
- Sala A et al. (1990) Leukotriene E4 elimination and metabolism in normal human subjects. J Biol Chem. PMID 2174886
- Olivier LM et al. (1999) Characterization of phosphomevalonate kinase: chromosomal localization, regulation, and subcellular targeting. J Lipid Res. PMID 10191291
- Engels F et al. (1998) Pharmacological inhibition of leukotriene actions. Pharm World Sci. PMID 9584338
- Leung DW et al. (1998) Molecular cloning of two alternatively spliced forms of human phosphatidic acid phosphatase cDNAs that are differentially expressed in normal and tumor cells. DNA Cell Biol. PMID 9570154
- Schnurr K et al. (1996) The selenoenzyme phospholipid hydroperoxide glutathione peroxidase controls the activity of the 15-lipoxygenase with complex substrates and preserves the specificity of the oxygenation products. J Biol Chem. PMID 8617728
- Moreno JJ (2009) New aspects of the role of hydroxyeicosatetraenoic acids in cell growth and cancer development. Biochem Pharmacol. PMID 18761324
- Molnár I et al. (2002) Inhibition of type 2,5'-deiodinase by tumor necrosis factor alpha, interleukin-6 and interferon gamma in human thyroid tissue. Immunol Lett. PMID 11716958
- Paradisi G et al. (2004) Endothelial function in post-menopausal women: effect of folic acid supplementation. Hum Reprod. PMID 15016776
- Pyne S et al. (2000) Sphingosine 1-phosphate signalling in mammalian cells. Biochem J. PMID 10880336
- Jiang LL et al. (1997) Physiological role of D-3-hydroxyacyl-CoA dehydratase/D-3-hydroxyacyl-CoA dehydrogenase bifunctional protein. J Biochem. PMID 9133619
- Wilson A et al. (1999) Molecular basis for methionine synthase reductase deficiency in patients belonging to the cblE complementation group of disorders in folate/cobalamin metabolism. Hum Mol Genet. PMID 10484769
- Ferguson AD et al. (2006) NMR structures of the selenoproteins Sep15 and SelM reveal redox activity of a new thioredoxin-like family. J Biol Chem. PMID 16319061
- Bender DA (1983) Biochemistry of tryptophan in health and disease. Mol Aspects Med. PMID 6371429
- Denis D et al. (1982) Synthesis and biological activities of leukotriene F4 and leukotriene F4 sulfone. Prostaglandins.. PMID 6300970
- Hink HU et al. (2002) Peroxidase properties of extracellular superoxide dismutase: role of uric acid in modulating in vivo activity. Arterioscler Thromb Vasc Biol. PMID 12231557
- Abello N et al. (2009) Protein tyrosine nitration: selectivity, physicochemical and biological consequences, denitration, and proteomics methods for the identification of tyrosine-nitrated proteins. J Proteome Res. PMID 19415921
- Traupe H et al. (2000) The Conradi-Hünermann-Happle syndrome is caused by mutations in the gene that encodes a 8- 7 sterol isomerase and is biochemically related to the CHILD syndrome. Eur J Dermatol. PMID 10980461
- Wu C et al. (2009) Should D-dimer testing be used to predict the risk of recurrence after discontinuation of anticoagulant therapy for a first unprovoked episode of venous thromboembolism? Pol Arch Med Wewn. PMID 19413181
- Franken PA et al. (1992) Purification and characterization of a mutant human platelet phospholipase A2 expressed in Escherichia coli. Cleavage of a fusion protein with cyanogen bromide. Eur J Biochem. PMID 1730245
- Mayer O Jr et al. (2002) The effects of folate supplementation on some coagulation parameters and oxidative status surrogates. Eur J Clin Pharmacol. PMID 11956665
- Abu-Soud HM et al. (2000) Nitric oxide is a physiological substrate for mammalian peroxidases. J Biol Chem. PMID 11090610
- Abate A et al. (2000) Synergistic inhibition of cyclooxygenase-2 expression by vitamin E and aspirin. Free Radic Biol Med. PMID 11121721
- Okuma M et al. (1973) Enzymic studies on phosphatidic acid synthesis in human platelets. Blood. PMID 4690137
- Korotkov KV et al. (2002) Mammalian selenoprotein in which selenocysteine (Sec) incorporation is supported by a new form of Sec insertion sequence element. Mol Cell Biol. PMID 11839807
- Ho AW et al. (2008) Tumor necrosis factor-alpha up-regulates the expression of CCL2 and adhesion molecules of human proximal tubular epithelial cells through MAPK signaling pathways. Immunobiology. PMID 18656701
- Waterham HR et al. (1998) Smith-Lemli-Opitz syndrome is caused by mutations in the 7-dehydrocholesterol reductase gene. Am J Hum Genet. PMID 9683613
- Bertran N et al. (2005) Diet and lifestyle are associated with serum C-reactive protein concentrations in a population-based study. J Lab Clin Med. PMID 15668660
- Huwyler J et al. (1991) Transformation of 5-hydroperoxyeicosatetraenoic acid into dihydroxy- and cysteinyl-leukotrienes by rat hepatocytes: effects of glutathione. Mol Pharmacol. PMID 1848655